Regulon: NarP regulon
Species: Pasteurella multocida subsp. multocida str. Pm70
Database: RegPrecise 3
Biological process: Nitrate and nitrite respiration
Effector: Nitrite; Nitrate
Regulator family: LuxR
Regulator locus tag: PM1810
Regulog: NarP - Pasteurellales
Regulator type: Transcription factor
Regulation mode: activator (repressor)
Size: 38 genes in 10 operons
Method: comparative genomics reconstruction; positions are relative to the first gene's start codon

Regulated operons:
- frdA-frdB-frdC-frdD. Site: TAACTTTTTTGAGGTA at -142 (score 5). Genes: frdA (PM0201): Fumarate reductase subunit A (EC 1.3.5.4); frdB (PM0200): Fumarate reductase subunit B (EC 1.3.5.4); frdC (PM0199): Fumarate reductase subunit C (EC 1.3.5.4); frdD (PM0198): Fumarate reductase subunit D (EC 1.3.5.4).
- mdh. Site: TAACCCATAAGGAGTA at -20 (score 4). Genes: mdh (PM0550): Malate dehydrogenase (EC 1.1.1.37).
- dmsA-dmsB-dmsC-dmsD-dmsX. Site: TACCTCTTTTTGGTTG at 20 (score 4.8). Genes: dmsA (PM1754): Dimethyl sulfoxide reductase, chain A (EC 1.8.99.-); dmsB (PM1755): Dimethyl sulfoxide reductase, chain B (EC 1.8.99.-); dmsC (PM1756): Dimethyl sulfoxide reductase, chain C (EC 1.8.99.-); dmsD (PM1757): Dimethyl sulfoxide reductase chaperone protein dmsD; dmsX (PM1758): Predicted ferredoxin.
- adhE. Site: TACTACTTTTCAGGTA at -76 (score 3.9). Genes: adhE (PM1453): Alcohol dehydrogenase (EC 1.1.1.1); Acetaldehyde dehydrogenase (EC 1.2.1.10).
- ccmA-ccmB-ccmC-ccmD-ccmE-ccmF-ccmG-ccmH-ccmH. Site: CACCTCTAAAGAGGTA at -98 (score 4.1). Genes: ccmA (PM0005): ABC transporter involved in cytochrome c biogenesis, ATPase component CcmA; ccmB (PM0006): ABC transporter involved in cytochrome c biogenesis, CcmB subunit; ccmC (PM0007): Cytochrome c-type biogenesis protein CcmC, putative heme lyase for CcmE; ccmD (PM0008): Cytochrome c-type biogenesis protein CcmD, interacts with CcmCE; ccmE (PM0009): Cytochrome c-type biogenesis protein CcmE, heme chaperone; ccmF (PM0010): Cytochrome c heme lyase, subunit CcmF; ccmG (PM0011): Cytochrome c-type biogenesis protein CcmG/DsbE, thiol:disulfide oxidoreductase; ccmH (PM0012): Cytochrome c heme lyase, subunit CcmH; ccmH (PM0013): Cytochrome c heme lyase, subunit CcmH.
- nqrA-nqrB-nqrC-nqrD-nqrE-nqrF. Sites: TAACCCTTTATAAGTA at -375 (score 4.5); TACTCATTAAGAGTAA at -350 (score 4). Genes: nqrA (PM1328): Na(+)-translocating NADH-quinone reductase, subunit A (EC 1.6.5.-); nqrB (PM1329): Na(+)-translocating NADH-quinone reductase, subunit B (EC 1.6.5.-); nqrC (PM1330): Na(+)-translocating NADH-quinone reductase, subunit C (EC 1.6.5.-); nqrD (PM1331): Na(+)-translocating NADH-quinone reductase, subunit D (EC 1.6.5.-); nqrE (PM1332): Na(+)-translocating NADH-quinone reductase, subunit E (EC 1.6.5.-); nqrF (PM1333): Na(+)-translocating NADH-quinone reductase, subunit F (EC 1.6.5.-).
- nrfA-nrfB-nrfC-nrfD-nrfE-nrfX-nrfF-nrfG-yhiN. Sites: TAACTCTAAATAGGTA at -288 (score 4.7); TACTTATTTAGAGGTA at -205 (score 4.8). Genes: nrfA (PM0023): Nitrite reductase, cytochrome c(552); nrfB (PM0024): Cytochrome c-type protein NrfB precursor; nrfC (PM0025): Nitrite reductase, Fe-S center subunit; nrfD (PM0026): Nitrite reductase, NrfD component; nrfE (PM0027): Nitrite reductase, cytochrome c-type heme lyase subunit nrfE; nrfX (PM0028): Nitrite reductase, predicted component NrfX; nrfF (PM0029): Nitrite reductase, cytochrome c-type heme lyase subunit nrfF; nrfG (PM0030): Nitrite reductase, cytochrome c-type heme lyase subunit nrfG; yhiN (PM0031): Predicted oxydoreductase.
- dcuB. Site: TAACATTTTAGAGGTA at -21 (score 4.5). Genes: dcuB (PM1918): C4-dicarboxylate transporter.
- lctP. Site: TACTCATAAATAGTTA at -74 (score 4.3). Genes: lctP (PM1852): L-lactate permease.
- pckA. Site: TAACAGTTTTTAGGTA at -80 (score 4.1). Genes: pckA (PM1542): Phosphoenolpyruvate carboxykinase (EC 4.1.1.49).
